EC 3.5.1.104, peptidoglycan-N-acetylglucosamine deacetylase (SABIO-RK enzyme)
Other names: peptidoglycan-N-acetylglucosamine amidohydrolase; HP310; PgdA; SpPgdA; BC1960; peptidoglycan deacetylase; N-acetylglucosamine deacetylase; peptidoglycan GlcNAc deacetylase; peptidoglycan N-acetylglucosamine deacetylase; PG N-deacetylase
Class: Hydrolases > Acting on carbon-nitrogen bonds, other than peptide bonds > In linear amides

Reactions measured:
- n H2O + Chitin <-> n Acetate + Chitosan
- H2O + acetylated Chitosan <-> Acetate + Chitosan
- H2O + Tri-N-acetylchitotriose <-> Acetate + Di-N-acetylchitotriose
- H2O + Tetra-N-acetylchitotetraose <-> Acetate + Tri-N-acetylchitotetraose
- H2O + Penta-N-acetylchitopentaose <-> Acetate + Tetra-N-acetylchitopentaose
- H2O + Hexa-N-acetylchitohexaose <-> Acetate + Penta-N-acetylchitohexaose
- H2O + N,N'-Diacetylchitobiose <-> Acetate + N-Acetylchitobiose